Recognition of Pathogenic Nucleic Acids by Patterns Recognition Receptors and Signaling
The role of immunostimulatory nucleic acids in septic shock. Farag Bleiblo, et al. Int J Clin Exp Med. 2012;5(1):1-23. PMC3272682, F1

Recognition of Pathogenic Nucleic Acids by Patterns Recognition Receptors and Signaling. Upon stimulation, the endosomal TLR3 recognizes viral dsRNA while TLR7 detects ssRNA derived from virus-infected cells. TLR9 recognizes DNA derived from both viruses and bacteria. TLR7 and TLR9 activate the MyD88-dependent pathway to regulate inflammatory responses by activating NF-κB. IRF7 forms a signaling complex with MyD88, IRAK1 and IRAK4 and translocates to the nucleus. TRAF6-dependent ubiquitination is also essential for IRF7 activation that regulates expression of type I IFN together with NF-κB. TLR3 utilizes TRIF but not MyD88, TIRAP/Mal and TRAM for its signaling and interacts with TBK1 to induce IRF3. Activation of IRF3 and NF-ΚB is required for the induction of type I IFN. In addition to TLRs, the cytosolic RIG1 detects the dsRNA or the 5'-triphosphate ssRNA that have accumulated in the cytoplasm after viral infection as a part of a RNA-quality control mechanism. RIG-I is essentially expressed in the cytoplasm as an inactivated molecule, in which CARD and helicase domains are masked. Upon infection, viral RNA is detected by the helicase domain of RIG-I which results in conformational changes to allow interaction with the downstream adaptor, IPS-1, on the mitochondria and signal transduction, leading to the activation of both NF-ΚB and IRF3. Binding of viral dsRNA to the kinase PKR, causes the protein to undergo activation and subsequent phosphorylation of the eIF2α which leads to the inhibition of cellular protein synthesis. PKR has also been implicated in NF-κB signaling induced by viral dsRNA. TLR-mediated recognition of nucleic acids can induce synthesis of IL-1β through the activation of NF-ΚB. Bacterial RNA that is presented to the cytosol through the release from intracellular bacteria or active transport stimulates the NALP3 inflammasome through the adaptor ASC. Stimulation of cryopyrin/Nalp3 mediates caspase-1 activation that process IL-1β and IL-18 into the mature cytokine.

Possible Homo sapiens genes, matched automatically to the figure's text: TLR3, TLR7, MYD88, ELL
